N-Acetyl-D-galactosamine 6-sulfate (cpd02610) in ModelSEED biochemistry

formula C8H14NO9S, charge -1, mass 300.0; SMILES CC(=O)N[C@@H]1[C@@H](O)[C@@H](O)[C@@H](COS(=O)(=O)[O-])O[C@H]1O; InChIKey WJFVEEAIYIOATH-JAJWTYFOSA-M

Synonyms: 2-(acetylamino)-2-deoxy-6-O-sulfonato-beta-D-galactopyranose; 2-acetamido-2-deoxy-6-O-sulfonato-beta-D-galactopyranose; N-acetyl-D-galactosamine 6-O-sulfate; N-acetyl-D-6-sulfogalactosamine; N-acetyl-beta-D-galactosamine 6-sulfate; beta-D-GalpNAc6S(1-); beta-N-acetyl-D-galactosamine 6-O-sulfate; beta-N-acetyl-D-galactosamine 6-sulfate

KEGG C04255; MetaCyc CPD-12565; ChEBI 153064, 63270

Formed in:
- H2O + 4-Deoxy-beta-D-gluc-4-enuronosyl-(1,3)-N-acetyl-D-galactosamine 6-sulfate <=> N-Acetyl-D-galactosamine 6-sulfate + 5-keto-4-deoxyuronate (rxn22504, EC 3.2.1.180)
- H2O + 4-Deoxy-beta-D-gluc-4-enuronosyl-(1,3)-N-acetyl-D-galactosamine 6-sulfate <=> 5-Dehydro-4-deoxy-D-glucuronate + N-Acetyl-D-galactosamine 6-sulfate (rxn42010, EC 3.2.1.180)
- H2O + 4-deoxy-beta-D-delta4-GlcAp-(1->4)-D-GalNAc6S <=> 5-Dehydro-4-deoxy-D-glucuronate + N-Acetyl-D-galactosamine 6-sulfate (rxn46695)
- H2O + beta-D-4-deoxy-Delta(4)-GlcpA-(1->3)-beta-D-GalpNAc6S <=> N-Acetyl-D-galactosamine 6-sulfate + 5-keto-4-deoxyuronate (rxn50014)
- H2O + N-acetyl-beta-D-6-sulfogalactosaminyl-(1->4)-alpha-L-iduronyl-(1->3)-N-acetyl-D-6-sulfogalactosamine <=> N-Acetyl-D-galactosamine 6-sulfate + alpha-L-iduronyl-(1->3)-N-acetyl-D-6-sulfogalactosamine (rxn55673)